1-alkyl-sn-glycero-3-phosphocholine (Homo sapiens): relations recorded in HumanCyc
Pathway Commons derived these pairs by rule from the database's reactions. Any PMIDs belong to those reactions, and may not test the pair.

1-alkyl-sn-glycero-3-phosphocholine is produced from 2-acetyl-1-alkyl-sn-glycero-3-phosphocholine [PMID 7669037, 8028668, 8675689, 8955149].
1-alkyl-sn-glycero-3-phosphocholine is used to produce 2-acetyl-1-alkyl-sn-glycero-3-phosphocholine; coenzyme A(4-).
1-alkyl-sn-glycero-3-phosphocholine reacts with acetyl-CoA(4-).